Target: HERC1
Organism: Homo sapiens
Identifier: Q15751
Protein name: Probable E3 ubiquitin-protein ligase HERC1

Regulation collected from pathway and interaction resources:
- ATM (Serine-protein kinase ATM) acts on HERC1 [SPIKE; PMID 17525332]
- BIRC6+RPS27A complex activates HERC1 [SIGNOR; PMID 34199813]
- BIRC6+UBA52 complex activates HERC1 [SIGNOR; PMID 34199813]
- BIRC6+UBB complex activates HERC1 [SIGNOR; PMID 34199813]
- BIRC6+UBC complex activates HERC1 [SIGNOR; PMID 34199813]
- RPS27A+UBE2A complex activates HERC1 [SIGNOR; PMID 34199813]
- RPS27A+UBE2B complex activates HERC1 [SIGNOR; PMID 34199813]
- RPS27A+UBE2C complex activates HERC1 [SIGNOR; PMID 34199813]
- RPS27A+UBE2D1 complex activates HERC1 [SIGNOR; PMID 34199813]
- RPS27A+UBE2D2 complex activates HERC1 [SIGNOR; PMID 34199813]
- RPS27A+UBE2D3 complex activates HERC1 [SIGNOR; PMID 34199813]
- RPS27A+UBE2D4 complex activates HERC1 [SIGNOR; PMID 34199813]
- RPS27A+UBE2E1 complex activates HERC1 [SIGNOR; PMID 34199813]
- RPS27A+UBE2E2 complex activates HERC1 [SIGNOR; PMID 34199813]
- RPS27A+UBE2E3 complex activates HERC1 [SIGNOR; PMID 34199813]
- RPS27A+UBE2G1 complex activates HERC1 [SIGNOR; PMID 34199813]
- RPS27A+UBE2G2 complex activates HERC1 [SIGNOR; PMID 34199813]
- RPS27A+UBE2H complex activates HERC1 [SIGNOR; PMID 34199813]
- RPS27A+UBE2I complex activates HERC1 [SIGNOR; PMID 34199813]
- RPS27A+UBE2J1 complex activates HERC1 [SIGNOR; PMID 34199813]
- RPS27A+UBE2J2 complex activates HERC1 [SIGNOR; PMID 34199813]
- RPS27A+UBE2K complex activates HERC1 [SIGNOR; PMID 34199813]
- RPS27A+UBE2L3 complex activates HERC1 [SIGNOR; PMID 34199813]
- RPS27A+UBE2L5 complex activates HERC1 [SIGNOR; PMID 34199813]
- RPS27A+UBE2L6 complex activates HERC1 [SIGNOR; PMID 34199813]
- RPS27A+UBE2M complex activates HERC1 [SIGNOR; PMID 34199813]
- RPS27A+UBE2N complex activates HERC1 [SIGNOR; PMID 34199813]
- RPS27A+UBE2NL complex activates HERC1 [SIGNOR; PMID 34199813]
- RPS27A+UBE2Q1 complex activates HERC1 [SIGNOR; PMID 34199813]
- RPS27A+UBE2Q2 complex activates HERC1 [SIGNOR; PMID 34199813]
- RPS27A+UBE2R2 complex activates HERC1 [SIGNOR; PMID 34199813]
- RPS27A+UBE2S complex activates HERC1 [SIGNOR; PMID 34199813]
- RPS27A+UBE2T complex activates HERC1 [SIGNOR; PMID 34199813]
- RPS27A+UBE2U complex activates HERC1 [SIGNOR; PMID 34199813]
- RPS27A+UBE2V1 complex activates HERC1 [SIGNOR; PMID 34199813]
- RPS27A+UBE2V2 complex activates HERC1 [SIGNOR; PMID 34199813]
- RPS27A+UBE2W complex activates HERC1 [SIGNOR; PMID 34199813]
- RPS27A+UBE2Z complex activates HERC1 [SIGNOR; PMID 34199813]
- UBA52+UBE2A complex activates HERC1 [SIGNOR; PMID 34199813]
- UBA52+UBE2B complex activates HERC1 [SIGNOR; PMID 34199813]
- UBA52+UBE2C complex activates HERC1 [SIGNOR; PMID 34199813]
- UBA52+UBE2D1 complex activates HERC1 [SIGNOR; PMID 34199813]
- UBA52+UBE2D2 complex activates HERC1 [SIGNOR; PMID 34199813]
- UBA52+UBE2D3 complex activates HERC1 [SIGNOR; PMID 34199813]
- UBA52+UBE2D4 complex activates HERC1 [SIGNOR; PMID 34199813]
- UBA52+UBE2E1 complex activates HERC1 [SIGNOR; PMID 34199813]
- UBA52+UBE2E2 complex activates HERC1 [SIGNOR; PMID 34199813]
- UBA52+UBE2E3 complex activates HERC1 [SIGNOR; PMID 34199813]
- UBA52+UBE2G1 complex activates HERC1 [SIGNOR; PMID 34199813]
- UBA52+UBE2G2 complex activates HERC1 [SIGNOR; PMID 34199813]
- UBA52+UBE2H complex activates HERC1 [SIGNOR; PMID 34199813]
- UBA52+UBE2I complex activates HERC1 [SIGNOR; PMID 34199813]
- UBA52+UBE2J1 complex activates HERC1 [SIGNOR; PMID 34199813]
- UBA52+UBE2J2 complex activates HERC1 [SIGNOR; PMID 34199813]
- UBA52+UBE2K complex activates HERC1 [SIGNOR; PMID 34199813]
- UBA52+UBE2L3 complex activates HERC1 [SIGNOR; PMID 34199813]
- UBA52+UBE2L5 complex activates HERC1 [SIGNOR; PMID 34199813]
- UBA52+UBE2L6 complex activates HERC1 [SIGNOR; PMID 34199813]
- UBA52+UBE2M complex activates HERC1 [SIGNOR; PMID 34199813]
- UBA52+UBE2N complex activates HERC1 [SIGNOR; PMID 34199813]
- UBA52+UBE2NL complex activates HERC1 [SIGNOR; PMID 34199813]
- UBA52+UBE2Q1 complex activates HERC1 [SIGNOR; PMID 34199813]
- UBA52+UBE2Q2 complex activates HERC1 [SIGNOR; PMID 34199813]
- UBA52+UBE2R2 complex activates HERC1 [SIGNOR; PMID 34199813]
- UBA52+UBE2S complex activates HERC1 [SIGNOR; PMID 34199813]
- UBA52+UBE2T complex activates HERC1 [SIGNOR; PMID 34199813]
- UBA52+UBE2U complex activates HERC1 [SIGNOR; PMID 34199813]
- UBA52+UBE2V1 complex activates HERC1 [SIGNOR; PMID 34199813]
- UBA52+UBE2V2 complex activates HERC1 [SIGNOR; PMID 34199813]
- UBA52+UBE2W complex activates HERC1 [SIGNOR; PMID 34199813]
- UBA52+UBE2Z complex activates HERC1 [SIGNOR; PMID 34199813]
- UBB+UBE2A complex activates HERC1 [SIGNOR; PMID 34199813]
- UBB+UBE2B complex activates HERC1 [SIGNOR; PMID 34199813]
- UBB+UBE2C complex activates HERC1 [SIGNOR; PMID 34199813]
- UBB+UBE2D1 complex activates HERC1 [SIGNOR; PMID 34199813]
- UBB+UBE2D2 complex activates HERC1 [SIGNOR; PMID 34199813]
- UBB+UBE2D3 complex activates HERC1 [SIGNOR; PMID 34199813]
- UBB+UBE2D4 complex activates HERC1 [SIGNOR; PMID 34199813]
- UBB+UBE2E1 complex activates HERC1 [SIGNOR; PMID 34199813]
- UBB+UBE2E2 complex activates HERC1 [SIGNOR; PMID 34199813]
- UBB+UBE2E3 complex activates HERC1 [SIGNOR; PMID 34199813]
- UBB+UBE2G1 complex activates HERC1 [SIGNOR; PMID 34199813]
- UBB+UBE2G2 complex activates HERC1 [SIGNOR; PMID 34199813]
- UBB+UBE2H complex activates HERC1 [SIGNOR; PMID 34199813]
- UBB+UBE2I complex activates HERC1 [SIGNOR; PMID 34199813]
- UBB+UBE2J1 complex activates HERC1 [SIGNOR; PMID 34199813]
- UBB+UBE2J2 complex activates HERC1 [SIGNOR; PMID 34199813]
- UBB+UBE2K complex activates HERC1 [SIGNOR; PMID 34199813]
- UBB+UBE2L3 complex activates HERC1 [SIGNOR; PMID 34199813]
- UBB+UBE2L5 complex activates HERC1 [SIGNOR; PMID 34199813]
- UBB+UBE2L6 complex activates HERC1 [SIGNOR; PMID 34199813]
- UBB+UBE2M complex activates HERC1 [SIGNOR; PMID 34199813]
- UBB+UBE2N complex activates HERC1 [SIGNOR; PMID 34199813]
- UBB+UBE2NL complex activates HERC1 [SIGNOR; PMID 34199813]
- UBB+UBE2Q1 complex activates HERC1 [SIGNOR; PMID 34199813]
- UBB+UBE2Q2 complex activates HERC1 [SIGNOR; PMID 34199813]
- UBB+UBE2R2 complex activates HERC1 [SIGNOR; PMID 34199813]
- UBB+UBE2S complex activates HERC1 [SIGNOR; PMID 34199813]
- UBB+UBE2T complex activates HERC1 [SIGNOR; PMID 34199813]
- UBB+UBE2U complex activates HERC1 [SIGNOR; PMID 34199813]
- UBB+UBE2V1 complex activates HERC1 [SIGNOR; PMID 34199813]
- UBB+UBE2V2 complex activates HERC1 [SIGNOR; PMID 34199813]
- UBB+UBE2W complex activates HERC1 [SIGNOR; PMID 34199813]
- UBB+UBE2Z complex activates HERC1 [SIGNOR; PMID 34199813]
- UBC+UBE2A complex activates HERC1 [SIGNOR; PMID 34199813]
- UBC+UBE2B complex activates HERC1 [SIGNOR; PMID 34199813]
- UBC+UBE2C complex activates HERC1 [SIGNOR; PMID 34199813]
- UBC+UBE2D1 complex activates HERC1 [SIGNOR; PMID 34199813]
- UBC+UBE2D2 complex activates HERC1 [SIGNOR; PMID 34199813]
- UBC+UBE2D3 complex activates HERC1 [SIGNOR; PMID 34199813]
- UBC+UBE2D4 complex activates HERC1 [SIGNOR; PMID 34199813]
- UBC+UBE2E1 complex activates HERC1 [SIGNOR; PMID 34199813]
- UBC+UBE2E2 complex activates HERC1 [SIGNOR; PMID 34199813]
- UBC+UBE2E3 complex activates HERC1 [SIGNOR; PMID 34199813]
- UBC+UBE2G1 complex activates HERC1 [SIGNOR; PMID 34199813]
- UBC+UBE2G2 complex activates HERC1 [SIGNOR; PMID 34199813]
- UBC+UBE2H complex activates HERC1 [SIGNOR; PMID 34199813]
- UBC+UBE2I complex activates HERC1 [SIGNOR; PMID 34199813]
- UBC+UBE2J1 complex activates HERC1 [SIGNOR; PMID 34199813]
- UBC+UBE2J2 complex activates HERC1 [SIGNOR; PMID 34199813]
- UBC+UBE2K complex activates HERC1 [SIGNOR; PMID 34199813]
- UBC+UBE2L3 complex activates HERC1 [SIGNOR; PMID 34199813]
- UBC+UBE2L5 complex activates HERC1 [SIGNOR; PMID 34199813]
- UBC+UBE2L6 complex activates HERC1 [SIGNOR; PMID 34199813]
- UBC+UBE2M complex activates HERC1 [SIGNOR; PMID 34199813]
- UBC+UBE2N complex activates HERC1 [SIGNOR; PMID 34199813]
- UBC+UBE2NL complex activates HERC1 [SIGNOR; PMID 34199813]
- UBC+UBE2Q1 complex activates HERC1 [SIGNOR; PMID 34199813]
- UBC+UBE2Q2 complex activates HERC1 [SIGNOR; PMID 34199813]
- UBC+UBE2R2 complex activates HERC1 [SIGNOR; PMID 34199813]
- UBC+UBE2S complex activates HERC1 [SIGNOR; PMID 34199813]
- UBC+UBE2T complex activates HERC1 [SIGNOR; PMID 34199813]
- UBC+UBE2U complex activates HERC1 [SIGNOR; PMID 34199813]
- UBC+UBE2V1 complex activates HERC1 [SIGNOR; PMID 34199813]
- UBC+UBE2V2 complex activates HERC1 [SIGNOR; PMID 34199813]
- UBC+UBE2W complex activates HERC1 [SIGNOR; PMID 34199813]
- UBC+UBE2Z complex activates HERC1 [SIGNOR; PMID 34199813]
- Binding partners, no direction known: PKM [HPRD, Lit-BM-17; PMID 12650930]

Intercellular roles and location: intracellular, transmembrane